Organism: Homo sapiens
Type: transporter
Location: Cytoplasm
General function: Involved in binding
Specific function: Cytosolic CRABPs may regulate the access of retinoic acid to the nuclear retinoic acid receptors
Domains: Lipocalin (PF00061)

Associated metabolites
all-trans-Retinoic acid

Gene Ontology
Function: transporter activity; lipid binding; binding
Process: establishment of localization; transport

References
PMID 15489334, PMID 18691976, PMID 1309505, PMID 1654334, PMID 11909957

Protein: Cellular retinoic acid-binding protein 1 (gene CRABP1, UniProt P29762, HMDBP01924, locus 15q24); also called CRABP-I, Cellular retinoic acid-binding protein I